Organism: Homo sapiens
Source: TRRUST v2
Content: regulatory links found by sentence-based text mining and checked by hand

Repressed targets (2):
- DSG4 (desmoglein 4): PMID 19683850
- SPI1 (Spi-1 proto-oncogene): PMID 18076876

Transcription factor: HOXC13 (homeobox C13)
